TALDO1 (Homo sapiens): relations recorded in Recon X
These relations were computed from reaction records, so a cited paper may support only one of the underlying steps.

TALDO1 catalyses a step that follows the step catalysed by ACSS1 [PMID 7061426, 7150652, 8717435, 16906315]; ACSS2 [PMID 7061426, 7150652, 8717435, 16906315]; ACSS3 [PMID 7061426, 7150652, 8717435, 16906315]; ALDOB [PMID 2469152, 3355497, 6696436, 6765112, 7717389, 8300619 and 8 more]; ALDOC [PMID 3355497, 4982047, 6696436, 6765112, 7717389, 8300619 and 8 more]; FBP2 [PMID 9382095, 9678974, 11283793, 15877206, 18331807, 18987987 and 2 more]; GAPDH [PMID 3170585, 10714828, 11283793]; GAPDHS [PMID 10714828, 11283793, 21269272]; GNPDA1 [PMID 9438414, 9714720, 11283793, 12616532, 12965206, 15877206 and 4 more]; GNPDA2 [PMID 9438414, 9714720, 11283793, 12616532, 12965206, 15877206 and 4 more]; GPI [PMID 2241164, 8530082, 19064002]; HK1; HK2; HK3; HKDC1; MPI; PFKFB1 [PMID 7574501, 8119488, 10329961, 11029283, 11034341, 11283793 and 9 more]; PFKFB2; PFKFB3; PFKFB4; PNPO [PMID 2198022, 4052378, 4084320, 4272358, 6952783, 10214945]; SI [PMID 11945275]; TKT [PMID 8300619, 8419340, 9357955, 10869557, 11283793, 15877206 and 4 more]; TKTL2 [PMID 11283793].
TALDO1 catalyses a step that precedes the step catalysed by ALDH5A1 [PMID 4276999, 11945275]; ALDOB [PMID 6765112, 12626877]; ALDOC [PMID 6765112, 12626877]; GAPDH [PMID 10714828]; GAPDHS [PMID 10714828]; GFPT1 [PMID 1460020, 8300619, 10198162, 10869557, 11283793, 11842094 and 1 more]; GFPT2 [PMID 1460020, 8300619, 10198162, 10869557, 11283793, 11842094 and 1 more]; GPI [PMID 819039, 2241164, 7989588, 8300619, 8530082, 10869557 and 4 more]; KIAA0319 [PMID 4276999, 11945275]; MPI [PMID 3080572, 8300619, 8307007, 9525984, 9585601, 10869557 and 4 more]; PFKFB1 [PMID 2837207, 3052289, 7574501, 8300619, 9464277, 10095107 and 4 more]; PFKFB2 [PMID 2837207, 3052289, 7574501, 8300619, 9464277, 10095107 and 4 more]; PFKFB3 [PMID 2837207, 3052289, 7574501, 8300619, 9464277, 10095107 and 4 more]; PFKFB4 [PMID 2837207, 3052289, 7574501, 8300619, 8830046, 9464277 and 4 more]; PFKL [PMID 2960695, 6444721, 6451249, 7825568, 8117307, 8300619 and 3 more]; PFKM [PMID 2960695, 4241008, 6444721, 6451249, 7825568, 8117307 and 3 more]; PFKP [PMID 2960695, 4241008, 6444721, 6451249, 7825568, 8117307 and 3 more]; PNPO [PMID 2198022, 4052378, 4084320, 4272358, 6952783, 10214945]; SI [PMID 11945275]; TKT [PMID 8300619, 8419340, 9357955, 10869557, 11283793]; TKTL2 [PMID 11283793].
TALDO1 controls consumption of D-erythrose 4-phosphate(2-) [PMID 11283793, 15877206, 18331807, 18987987, 23315216, 24097415]; D-fructose 6-phosphate(2-); glyceraldehyde 3-phosphate(2-); sedoheptulose 7-phosphate(2-) [PMID 11283793].
TALDO1 controls production of D-erythrose 4-phosphate(2-) [PMID 8300619, 10869557, 11283793]; D-fructose 6-phosphate(2-); glyceraldehyde 3-phosphate(2-); sedoheptulose 7-phosphate(2-).